Organism: Homo sapiens

Complexes listed under this subunit:
- [this subunit] x2 [PDB; PDB:6ym3, PDB:2ybx, PDB:6ym5, PDB:6ux9, PDB:6osp, PDB:6ym4]

Subunit: PIP4K2A